SDHB, succinate dehydrogenase complex, subunit B, iron sulfur (Ip) (Homo sapiens)

Lipid-related gene in the LIPID MAPS Proteome Database (LMP000586). Gene ID 6390. UniProt P21912.

Synonyms: CWS2; IP; PGL4; SDH; SDH1; SDH2; SDHIP
Alternate names: succinate dehydrogenase [ubiquinone] iron-sulfur subunit, mitochondrial; iron-sulfur subunit of complex II
Map Location: 1p36.1-p35
EC Number: 1.3.5.1
Summary: Complex II of the respiratory chain, which is specifically involved in the oxidation of succinate, carries electrons from FADH to CoQ. The complex is composed of four nuclear-encoded subunits and is localized in the mitochondrial inner membrane. The iron-sulfur subunit is highly conserved and contains three cysteine-rich clusters which may comprise the iron-sulfur centers of the enzyme. Sporadic and familial mutations in this gene result in paragangliomas and pheochromocytoma, and support a link between mitochondrial dysfunction and tumorigenesis. [provided by RefSeq, Jul 2008]
Catalytic Activity: Succinate + a quinone = fumarate + a quinol.
Cofactor: Name=[2Fe-2S] cluster; Xref=ChEBI
Cofactor: Name=[3Fe-4S] cluster; Xref=ChEBI
Cofactor: Name=[4Fe-4S] cluster; Xref=ChEBI
Disease: Cowden syndrome 2 (CWS2) [MIM
Disease: Paraganglioma and gastric stromal sarcoma (PGGSS) [MIM
Disease: Paragangliomas 4 (PGL4) [MIM
Disease: Pheochromocytoma (PCC) [MIM
Function: Iron-sulfur protein (IP) subunit of succinate dehydrogenase (SDH) that is involved in complex II of the mitochondrial electron transport chain and is responsible for transferring electrons from succinate to ubiquinone (coenzyme Q).
Pathway: Carbohydrate metabolism; tricarboxylic acid cycle; fumarate from succinate (eukaryal route): step 1/1.
Similarity: Belongs to the succinate dehydrogenase/fumarate reductase iron-sulfur protein family.
Similarity: Contains 1 2Fe-2S ferredoxin-type domain.
Similarity: Contains 1 4Fe-4S ferredoxin-type domain.
Subcellular Location: Mitochondrion inner membrane; Peripheral membrane protein; Matrix side.
Subunit: Component of complex II composed of four subunits: the flavoprotein (FP) SDHA, iron-sulfur protein (IP) SDHB, and a cytochrome b560 composed of SDHC and SDHD.
KEGG pathways: Huntington's disease; Non-alcoholic fatty liver disease (NAFLD); Parkinson's disease
GO function: 2 iron, 2 sulfur cluster binding (ISS); 3 iron, 4 sulfur cluster binding (ISS); 4 iron, 4 sulfur cluster binding (ISS); electron carrier activity (IEA); metal ion binding (IEA); succinate dehydrogenase (ubiquinone) activity (IEA); ubiquinone binding (ISS)
GO process: aerobic respiration (TAS); cellular metabolic process (TAS); respiratory electron transport chain (TAS); small molecule metabolic process (TAS); succinate metabolic process (IEA); tricarboxylic acid cycle (TAS)
GO component: extracellular vesicular exosome (IDA); mitochondrial inner membrane (ISS); mitochondrial respiratory chain complex II (ISS); mitochondrion (TAS)
Domains: 2Fe-2S ferredoxin, iron-sulphur binding site; 2Fe-2S ferredoxin-type domain; 4Fe-4S ferredoxin, iron-sulphur binding, conserved site; 4Fe-4S ferredoxin-type, iron-sulphur binding domain; Alpha-helical ferredoxin; Beta-grasp domain; Succinate dehydogenase/fumarate reductase N-terminal; Succinate dehydrogenase/fumarate reductase iron-sulphur protein